Aphidicolin
Hemicentrotus pulcherrimus, Comparative Toxicogenomics Database, MeSH D016590

Effects on cell and tissue processes:
- Aphidicolin results in decreased DNA biosynthetic process, in Embryo, Nonmammalian (PMID 692726)
- Aphidicolin results in decreased embryonic cleavage, in Embryo, Nonmammalian (PMID 692726)
